Reaction: H2O + 3-Methylbutanoyl-CoA <-> Coenzyme A + Isovaleric acid (SABIO-RK)

Penicillium brevicompactum: Carboxylic ester hydrolases (EC 3.1.1), mpaH' (A0A0B5LB55). Source: Compartmentalized biosynthesis of mycophenolic acid (PMID 31209052).
  - H2O + 3-Methylbutanoyl-CoA => Coenzyme A + Isovaleric acid